YAF2: innate immunity interactions
Curated in InnateDB. Organism: Homo sapiens.

- BMI1 interacts with YAF2 (physical association). affinity chromatography technology, PMID 22325352; coimmunoprecipitation, epithelial cell, prostate gland, PMID 24457600; affinity chromatography technology, PMID 24457600
- RNF2 interacts with YAF2 (physical association). affinity chromatography technology, PMID 22325352; anti bait coimmunoprecipitation, epithelial cell, prostate gland, PMID 24457600; affinity chromatography technology, PMID 24457600